Wodarz2007 - HIV/CD4 T-cell interaction (BioModels BIOMD0000000663)

Organism: Human immunodeficiency virus 1; Homo sapiens
Publication: PMID 17379260
Annotated as: GO:0046718, EFO:0000764

Wodarz2007 - HIV/CD4 T-cell interaction
A deterministic model illustrating how CD4 T-cells can influence HIV infection.
This model is described in the article:
Infection dynamics in HIV-specific CD4 T cells: does a CD4 T cell boost benefit the host or the virus?
Wodarz D, Hamer DH.
Math Biosci 2007 Sep; 209(1): 14-29
Abstract:
Recent experimental data have shown that HIV-specific CD4 T cells provide a very important target for HIV replication. We use mathematical models to explore the effect of specific CD4 T cell infection on the dynamics of virus spread and immune responses. Infected CD4 T cells can provide antigen for their own stimulation. We show that such autocatalytic cell division can significantly enhance virus spread, and can also provide an additional reservoir for virus persistence during anti-viral drug therapy. In addition, the initial number of HIV-specific CD4 T cells is an important determinant of acute infection dynamics. A high initial number of HIV-specific CD4 T cells can lead to a sudden and fast drop of the population of HIV-specific CD4 T cells which results quickly in their extinction. On the other hand, a low initial number of HIV-specific CD4 T cells can lead to a prolonged persistence of HIV-specific CD4 T cell help at higher levels. The model suggests that boosting the population of HIV-specific CD4 T cells can increase the amount of virus-induced immune impairment, lead to less efficient anti-viral effector responses, and thus speed up disease progression, especially if effector responses such as CTL have not been sufficiently boosted at the same time.

Compartments: compartment (size 1)

Species
- x_Tcell_infected: symbol x; initial 0.1; BTO:0000782; NCIT:C14219; BTO:0000152
- y_Tcell_uninfected: symbol y; initial 0; BTO:0000782
- v_free_virus: symbol v; initial 1; NCIT:C14219

Reactions
1. Uninfected Tcell proliferation: (nothing) => x_Tcell_infected
   modifier: v_free_virus (raises the rate)
   rate = compartment * generic_modifier_function_2_1(r, v, x)
   NCIT:C18081
2. Reduction in x-proliferation due to carry capacity: x_Tcell_infected => (nothing)
   modifiers: v_free_virus (raises the rate), y_Tcell_uninfected (raises the rate)
   rate = compartment * function_for_x_degrad_2_1(k, r, v, x, y)
   NCIT:C25443
3. Uninfected T cell death: x_Tcell_infected => (nothing)
   rate = compartment * d * x
   GO:0008219
4. Tcell Infection 1: x_Tcell_infected => y_Tcell_uninfected
   modifier: v_free_virus (raises the rate)
   rate = compartment * generic_modifier_function_1(Beta, v, x)
   NCIT:C3439
5. Tcell Infection 2: (nothing) => y_Tcell_uninfected
   modifier: v_free_virus (raises the rate)
   rate = compartment * generic_modifier_function_2_2(r, v, y)
   NCIT:C3439
6. Reduction in y-proliferation due to carry capacity: y_Tcell_uninfected => (nothing)
   modifiers: v_free_virus (raises the rate), x_Tcell_infected (raises the rate)
   rate = compartment * function_for_y_degrad_2_1(k, r, v, x, y)
7. Infected T cell death: y_Tcell_uninfected => (nothing)
   rate = compartment * a * y
   GO:0008219
8. HIV proliferation: (nothing) => v_free_virus
   modifier: y_Tcell_uninfected (raises the rate)
   rate = compartment * generic_function_3_1(eta, y)
   NCIT:C18081
9. HIV degradation: v_free_virus => (nothing)
   rate = compartment * u * v

Functions
- generic_modifier_function_2_1(r, v, x) = r * v * x
- function_for_x_degrad_2_1(k, r, v, x, y) = r * x * v * (x + y) / k
- generic_modifier_function_1(Beta, v, x) = Beta * v * x
- generic_modifier_function_2_2(r, v, y) = r * v * y
- function_for_y_degrad_2_1(k, r, v, x, y) = r * y * v * (x + y) / k
- generic_function_3_1(eta, y) = eta * y

Parameters
r = 1; k = 10; d = 0.1; Beta = 0.2; a = 0.2; eta = 1; u = 0.5